Source: MetaCyc pathway diagram

Processes:
1. ATP + 4-chlorobenzoate + coenzyme A => AMP + 4-chlorobenzoyl-coA + diphosphate
   catalysed by: FcbA
2. H2O + 4-chlorobenzoyl-coA => chloride + H+ + 4-hydroxybenzoyl-CoA
   catalysed by: FcbB
3. 4-hydroxybenzoyl-CoA + H2O => coenzyme A + H+ + 4-hydroxybenzoate
   catalysed by: FcbC
4. NADPH + O2 + 4-hydroxybenzoate + H+ => NADP+ + H2O + protocatechuate
   catalysed by: PobA (needs or is activated by FAD) (inhibited by 4-fluorobenzoate, 3-hydroxybenzoate, 4-aminobenzoate, iodoacetate, protocatechuate, p-hydroxymercuribenzoate, salicylate, benzoate); PobA; 4-hydroxybenzoate hydroxylase; PobA (needs or is activated by FAD) (inhibited by iodide, 4-coumarate, 4-hydroxybenzaldehyde, 4-aminobenzoate, chloride); 4-hydroxybenzoate 3-monooxygenase

This is the pathway 4-chlorobenzoate degradation

Identifier: PWY-6215
